Organism: Saccharomyces cerevisiae S288C
EC: 3.1.3.-, 3.1.3.36
Location: Cytoplasm, cytoskeleton, actin patch
General function: Involved in inositol or phosphatidylinositol phosphatase activity
Specific function: Controls the cellular levels and subcellular distribution of phosphatidylinositol 3-phosphate and phosphatidylinositol 4,5-bisphosphate. Specifically functions within the early endocytic pathway and actin organization

Pathways:
Inositol Metabolism (PW002498); Inositol phosphate metabolism (PW002495); Inositol phosphate metabolism (ec00562)

Reactions:
1-phosphatidyl-1D-myo-inositol 4-phosphate + Adenosine triphosphate => 1-phosphatidyl-1D-myo-inositol 4,5-biphosphate + ADP
water + 1-phosphatidyl-1D-myo-inositol 3,5-bisphosphate <=> phosphate + 1-phosphatidyl-1D-myo-inositol 3-phosphate + hydron
1-phosphatidyl-1D-myo-inositol 3-phosphate + water <=> phosphate + 1-Phosphatidyl-D-myo-inositol + hydron
water + 1D-myo-inositol 4,5-bisphosphate <=> phosphate + 1-phosphatidyl-1D-myo-inositol 4-phosphate + hydron
water + 1D-myo-inositol 4,5-bisphosphate => phosphate + 1-phosphatidyl-1D-myo-inositol 4-phosphate + hydron
1-phosphatidyl-1D-myo-inositol 4-phosphate + water <=> phosphate + 1-Phosphatidyl-D-myo-inositol + hydron

Metabolites:
Adenosine triphosphate; Inositol 1,4,5-trisphosphate; 1D-myo-inositol 1,4-bisphosphate; hydron; water; phosphate; ADP; 1-phosphatidyl-1D-myo-inositol 4-phosphate; 1-phosphatidyl-1D-myo-inositol 4,5-biphosphate

Gene Ontology:
Function: catalytic activity; hydrolase activity; hydrolase activity, acting on ester bonds; phosphoric ester hydrolase activity; phosphatase activity; inositol or phosphatidylinositol phosphatase activity

References:
PMID 10962003, PMID 11311145, PMID 14562095, PMID 15691741, PMID 8701612, PMID 17563356, PMID 10224048, PMID 15169871, PMID 15798181, PMID 15665377, PMID 17452534, PMID 9169873, PMID 9788876, PMID 10625610, PMID 11094088, PMID 9090055, PMID 9265642, PMID 12606027, PMID 18407956, PMID 9560389, PMID 16406366, PMID 17330950

Protein: Inositol-1,4,5-trisphosphate 5-phosphatase 2 (INP52, YNL106C, UniProt P50942); also called Synaptojanin-like protein 2